Phosphorylation of RAD17 by ATM promotes recruitment of NBN and MRN complex to DNA damage sites (Human).
Organism: Homo sapiens
Type: Gene Ontology causal activity model
Gene products: ATM, NBN, RAD17

Activities in causal order:
1. protein serine/threonine kinase activity, enabled by ATM [PMID 24534091]
   input: RAD17 [PMID 24534091]
   part of: DNA damage response [PMID 24534091]
   provides input for step 2 (RAD17 chromatin-protein adaptor activity) [PMID 24534091]

2. chromatin-protein adaptor activity, enabled by RAD17 [PMID 24534091]
   input: NBN [PMID 24534091]
   occurs in: site of double-strand break [PMID 24534091]
   part of: protein localization to site of double-strand break [PMID 24534091]
   directly positively regulates (+) step 3 (NBN chromatin-protein adaptor activity) [PMID 24534091]

3. chromatin-protein adaptor activity, enabled by NBN [PMID 24534091]
   input: Mre11 complex [PMID 24534091]
   occurs in: site of double-strand break [PMID 24534091]
   part of: protein localization to site of double-strand break [PMID 24534091]